Pathway figure: Breast Cancer Stem Cells: Signaling Pathways, Cellular Interactions, and Therapeutic Implications
Paper: Breast Cancer Stem Cells: Signaling Pathways, Cellular Interactions, and Therapeutic Implications. Lei Wang, et al. Cancers (Basel). 2022 Jul;14(13):3287. PMC9265870, F1
Candidate Homo sapiens genes, from OCR of the figure and alias matching: CTNNB1, APC, LBH, MIR600, SOX2, MAML1, JAG2, JAG1, NUMB, PTCH1, GLI1, GLI3, GLI2, FOXC1, SMO, RELA, NANOG, RELB
Candidate Mus musculus genes, from OCR of the figure and alias matching: Ctnnb1, Apc, Lbh, Csl, Maml1, Jag2, Jag1, Numb, Shh, Ptch1, Gli1, Gli3, Gli2, Foxc1, Smo, rs, Rela, Nanog, Relb

Caption: Summary of important signaling pathways in BCSCs. (a) The Wnt signaling pathway is activated when Wnt ligands bind to the receptor complex, which dissociates β-catenin from the destruction complex and activates β-catenin as the transcriptional co-activator within the LEF/TCF transcriptional complex. In BCSCs, several frizzled receptors are upregulated and several miRNAs are altered in expression. (b) The Notch signaling pathway is induced by juxtacrine interactions between Dll or JAG1/2 and Notch receptors, resulting in the release of NICD as the transcription factor for activation of a panel of genes. The expression of Dll and JAG1/2 ligands can be elevated from several cellular sources within the BCSC microenvironment to induce juxtacrine activation of Notch signaling in BCSCs. MAP17 inhibits NUMB, the antagonist of NICD, to activate Notch signaling pathway in BCSCs. (c) The activation of HH signaling pathway initiates from HHs binding to the PTCH receptor, leading to the de-repression of SMO. The GLI 1/2/3 translocate to the nucleus and form the transcriptional complex to activate gene expression. In BCSCs, PTCH1, SMO, and GLIs are upregulated to enhance the HH signaling pathway. (d) The canonical NF-κB signaling pathway is initiated from various receptors including TNFR, which activates the trimeric IKK complex via several steps. The IKK complex induces the ubiquitin-dependent degradation of IκBα, which results in the nuclear translocation of canonical NF-κB dimer RelA/p50. The non-canonical NF-κB signaling pathway can also be initiated by several TNFR superfamily members such as RANKL. NIK and IKKα are required for propagating non-canonical signaling pathways. This process induces the degradation of p100, leading to the generation of the RELB/p52 dimer that translocates to the nucleus. In BCSCs, the activation of the NF-κB signaling pathway is associated with BCSC self-renewal and the expression level of BCSC markers. Moreover, some crucial transcription factors, such as Oct-4, Nanog, and SOX2, are consistently activated in BCSCs to maintain their self-renewal capacity. Key abbreviations: APC, adenomatous polyposis coli; LBH, limb bud-heart; TCF/LEF, T-cell factor/lymphoid enhancer factor; NICD, Notch intracellular domain; MAML1, mastermind-like transcriptional co-activator 1; CSL, CBF1, suppressor of hairless, lag-1; GLI 1/2/3, GLI Family Zinc Finger 1/2/3; FOXC1, forkhead box C1; NIK, NF-κB-inducing kinase; IKK, inhibitor of κB kinases.
